# 2-Methacryloyloxyethyl phenyl phosphate
KEGG compound C15439
Also called: Phenyl-P

Properties:
- Formula: C12H15O6P
- Exact mass: 286.0606
- Mol weight: 286.2177

Cross-references:
- PubChem: 17396436
- ChEBI: 79938
- NIKKAJI: J33.630K
